Pathway figure: Representation of the adverse outcome pathway (AOP) network involving BPF
Paper: Deciphering Adverse Outcome Pathway Network Linked to Bisphenol F Using Text Mining and Systems Toxicology Approaches. Marylène Rugard, et al. Toxicol Sci. 2020 Jan;173(1):32-40. PMC6944215, F5
Automatic matches of the figure's words to Homo sapiens gene names (unchecked): CCND1, CDK4, GPER1, CDK6
Automatic matches of the figure's words to Mus musculus gene names (unchecked): ao, dp, Ccnd1, Cdk4, Myc, Gper1, Cdk6

Caption: Representation of the adverse outcome pathway (AOP) network involving BPF. The primary AOP linked to thyroid cancer (dashed line) developed in Fig. 4 was enriched by querying the AOP-wiki database. Various events (MIEs, KEs and AOPs) were then added.
